MIR146A (microRNA 146a)
Signalling relations curated in SPIKE. Organism: Homo sapiens.

Member of: mir146 fam (family)
Downstream: MIR146A inhibits (-) IRF5. Luciferase activity assay [Tang 2009, PMID 19333922]
Downstream: MIR146A inhibits (-) STAT1. Luciferase activity assay [Tang 2009, PMID 19333922]
Downstream: MIR146A inhibits (-) FADD. Luciferase activity assay [Curtale 2010, PMID 19965651]
Downstream: MIR146A inhibits (-) CCL8. ELISA [Rom 2010, PMID 20181935]
Downstream: MIR146A inhibits (-) CFH [Lukiw 2008, PMID 18801740]
Downstream: MIR146A inhibits (-) CXCR4. Luciferase activity assay [Labbaye 2008, PMID 18568019]
Downstream: MIR146A inhibits (-) ROCK1 [Lin 2008, PMID 18174313]